EC 3.1.3.48: protein-tyrosine-phosphatase (BRENDA) (part 2 of 26)
Reaction: [a protein]-tyrosine phosphate + H2O = [a protein]-tyrosine + phosphate
Protein in Homo sapiens: recombinant enzyme, expression in Escherichia coli and L cell [Liang 2005]; isoform Receptor-type protein-tyrosine phosphatase-kappa [Xu 2005]; isoform PTPN22, expressed exclusively in cells of hematopoietic origin [Wu 2006]; PTPN1 (P18031) (isoform PTP1B, amino acids 1-400, catalytic domain plus 80-amino acid C-terminal tail) [Montalibet 2006]; isoform PTP-1B and TCPTP [Asante-Appiah 2006]; protein isoform PTP1B [Na 2006b]; PTPRB (P23467) [Evdokimov 2006]; CDC25B (P30305) [Sohn 2007a, Lavecchia 2006]; CDC25A (P30304), CDC25B (P30305), CDC25C (P30307) (CDC25B (P30305): Cdc25B; CDC25C (P30307): Cdc25C) [Ferreira 2006]; CDC25B (P30305), CDC25C (P30307) [Varmeh-Ziaie 2007]; DUSP6 (Q16828), DUSP9 (Q99956), DUSP10 (Q9Y6W6) (DUSP6 (Q16828): MKP-3; DUSP9 (Q99956): MKP-4; DUSP10 (Q9Y6W6): MKP-5) [Jeong 2006b]; PTPN7 (P35236), PTPN5 (P54829), PTPRR (Q15256) (PTPN7 (P35236): PTPN7; PTPN5 (P54829): PTPN5; PTPRR (Q15256): PTPRR) [Barr 2006]; PTPN7 (P35236) [Critton 2008]; PTPN6 (P29350) [Zhang 2008b, Bishop 2016]; PTPRT (O14522), PTPRF (P10586), PTPN2 (P17706), PTPN1 (P18031), PTPRA (P18433), PTPRB (P23467), PTPRD (P23468), PTPRE (P23469), PTPRG (P23470), PTPRZ1 (P23471), PTPN3 (P26045), PTPRM (P28827), PTPN4 (P29074), PTPN6 (P29350), PTPN7 (P35236), PTPN9 (P43378), PTPN5 (P54829), PTPN12 (Q05209), PTPN11 (Q06124), PTPRC (Q0VAE8), PTPRJ (Q12913), PTPN13 (Q12923), PTPRS (Q13332), PTPRR (Q15256), PTPRK (Q15262), PTPN14 (Q15678), PTPN21 (Q16825), PTPRO (Q16827), PTPRN (Q16849), PTPN20 (Q4JDK3), PTPRU (Q92729), PTPRN2 (Q92932), PTPN18 (Q99952), PTPN23 (Q9H3S7), PTPRH (Q9HD43), PTPRQ (Q9UMZ3), PTPN22 (Q9Y2R2) [Hendriks 2008]; PTPN2 (P17706) [Zhang 2008c, Mitra 2013]; ACP1 (P24666) (two isozymes of LMW-PTP, and PTP-1B) [Forghieri 2009]; EYA2 (O00167) [Jung 2010]; gene PTPN22 [Yu 2011]; PTPRE (P23469) [Lountos 2018, Jiang 2015]; PTPRD (P23468), PTPRR (Q15256) [Srinivasan 2016]; PTPN23 (Q9H3S7) [Tabernero 2018]; PTPN1 (P18031), DUSP3 (P51452), DUSP23 (Q9BVJ7) [Hengge 2015]; PTPN5 (P54829) [Ge 2016]; PTPRN (Q16849) [Guerra 2016]; PTPN12 (Q05209) [Li 2018]; PTPN3 (P26045) [Parker 2015]; PTPN1 (P18031), PTPN3 (P26045), PTPN13 (Q12923), PTPN14 (Q15678), PTPN21 (Q16825) [Chen 2015]
Reaction and mechanism in Homo sapiens: [a protein]-tyrosine phosphate + H2O = [a protein]-tyrosine + phosphate (mechanism, role of residue 182) [Pedersen 2004]; [a protein]-tyrosine phosphate + H2O = [a protein]-tyrosine + phosphate (thermodynamic parameters) [Xie 2002]; [a protein]-tyrosine phosphate + H2O = [a protein]-tyrosine + phosphate (mechanism) [Zhang 2001, Peters 2000]; [a protein]-tyrosine phosphate + H2O = [a protein]-tyrosine + phosphate (overview on mechanism and transition state) [Kolmodin 2001]; [a protein]-tyrosine phosphate + H2O = [a protein]-tyrosine + phosphate (mechanism, features required for substrate) [Vetter 2000]; [a protein]-tyrosine phosphate + H2O = [a protein]-tyrosine + phosphate (activation mechanism) [Yang 2003]; [a protein]-tyrosine phosphate + H2O = [a protein]-tyrosine + phosphate (in addition to active site, enzyme has a low-affinity noncatalytic aryl phosphate-binding site) [Puius 1997]; [a protein]-tyrosine phosphate + H2O = [a protein]-tyrosine + phosphate (ping-pong mechanism, catalysis proceeds through a two-step mechanism involving a phosphocysteine intermediate. In the first step, a nucleophilic cysteine thiolate attacks the phosphate ester moiety of the substrate, resulting in formation of a phosphoenzyme intermediate with release of the peptidyl tyrosine. The second step occurs via attack of water on the phosphoenzyme intermediate, and yields the final products inorganic phosphate and the regenerated enzyme. The central binding site for the substrate is the P-loop, a region at the bottom of a pocket that includes the nucleophilic cysteine and backbone amide groups oriented in a horseshoe fashion, catalytic cycle, detailed overview) [Brandao 2010]; [a protein]-tyrosine phosphate + H2O = [a protein]-tyrosine + phosphate (the phosphatase domain of PTPRs catalyze a two-step phosphate monoester hydrolysis reaction through a highly conserved sequence motif (H/V)CX5R(S/T) with a nucleophilic cysteine) [Srinivasan 2016]; [a protein]-tyrosine phosphate + H2O = [a protein]-tyrosine + phosphate (for both alkyl and aryl substrates, including the activated substrate 4-nitrophenyl phosphate with its particularly good leaving group, general acid catalysis in PTPs is highly efficient and fully neutralizes the leaving group in the transition state. Mutating the conserved aspartic acid to glutamine causes the expected reductions in rate of several orders of magnitude and loss of the basic limb in pH-rate profiles, kinetic isotope effects, general acid catalysis mechanism, overview) [Hengge 2015]
Natural substrates and products in Homo sapiens: LMW-PTP is involved in the negative regulation of the mitogenic stimulus starting from the activated PDGF receptor. The interaction between LMW-PTP results in the dephosphorylation of the PDGF-R phosphortyrosine and a negative regulation of the mitogenic signal [Modesti 1998]; PTPases regulate the ligand-induced autophosphorylation of PTK growth factor receptors, the phosphotyrosine-mediated binding s of src homology 2 (SH2)-domain-containing proteins to autophosphorylated PTK growth factor receptors and the activation state of the src family pf PTK [Harder 1994]; phosphocaveolin-1 + H2O -> caveolin-1 + phosphate (phosphorylated at Y14) [Lee 2006]; SHP-1 may regulate the tethering of receptors to the cytoskeleton and/or the extent of cross-linking of actin filaments in platelets [Lin 2004]; phosphorylated alpha-actinin + H2O -> alpha-actinin + phosphate [Lin 2004]; phosphorylated p130 Crk-associated substrate + H2O -> p130 Crk-associated substrate + phosphate [Liang 2005]; Y527-phosphorylated Src + H2O -> Src + phosphate [Liang 2005]; regulation of the function of epidermal growth factor receptor in keratinocytes by its dephosphorylation [Xu 2005]; phosphorylated CD3 epsilon + H2O -> CD3 epsilon + phosphate [Wu 2006]; phosphorylated Lck + H2O -> Lck + phosphate (component of the T cell receptor signaling pathway) [Wu 2006]; phosphorylated T cell antigen receptor zeta + H2O -> T cell antigen receptor zeta + phosphate [Wu 2006]; phosphorylated valosin containing protein + H2O -> valosin containing protein + phosphate [Wu 2006]; phosphorylated Vav + H2O -> Vav + phosphate (component of the T cell receptor signaling pathway) [Wu 2006]; phosphorylated Zap70 + H2O -> Zap70 + phosphate (protein-tyrosine kinase) [Wu 2006]; activation of SPH-1 and SPH-2 is accompanied by reduced responsiveness to aggregating agents, phosphorylation of SPH-1 and SPH-2 introduces docking sites for adaptor molecules like growth factor receptor-bound protein 2 regulating further signaling to integrin alphaIIbbeta3 [Korporaal 2009]; human LMW-PTP is critical in the regulation of mitogenic signalling and Rho-mediated cytoskeletal rearrangements after platelet derived growth factor stimulation [Tabernero 2008]; by modulating Src-focal adhesion kinase signaling at adhesion sites, PTPD1 promotes the cytoskeleton events that induce cell adhesion and migration [Carlucci 2008]; functional inactivation of the protein tyrosine phosphatase DEP-1 leads to increased endothelial cell proliferation and failure of vessels to remodel and branch [Chabot 2009]
Natural substrates and products in Homo sapiens: SHP-2, MKP-1, LAR, and PTEN are targets of platelet-derived growth factor-induced reversible oxidation [Boivin 2008]; protein tyrosine phosphatase 1B, PTP1B, is an intracellular non-receptor type PTP [Seo 2009b]; phosphotyrosyl-STAT3 + H2O -> STAT3 + phosphate (signal transducers and activator of transcription 3, STAT3, is a transcription factor that is associated with survival, proliferation, chemoresistance, and angiogenesis of tumor cells) [Ahn 2008]; ED-Eya2 is bifunctional acting as protein tyrosine phosphatase and as transcription factor. The transcriptional activity of Eya proteins is regulated by a dephosphorylating activity within its Eya domain, structure-function analysis, overview [Jung 2010]; phosphorylated epidermal growth factor receptor + H2O -> epidermal growth factor receptor + phosphate (inactivation of EGFR) [Price 2009]; isozyme p52shc associates with the growth factor receptor-bound protein-2, Grb2. Overexpression of isozyme p66shc impaires IGF-I-stimulated p52shc tyrosine phosphorylation and p52shc-Grb2 association. Isozyme p66shc inhibits IGF-I signal transduction via competitively inhibiting the binding of Src homology 2 domain-containing SHP-2 to SHP substrate-1, leading to the disruption of SHPS-1/SHP-2/Src/p52shc complex formation, an event that is essential for p52shc phosphorylation and Grb2 recruitment, overview. p66shc inhibits IGF-I signal transduction via impairing membrane recruitment of Grb2 [Xi 2008]; phosphorylated IGF-I receptor + H2O -> IGF-I receptor + phosphate (isozyme p52shc) [Xi 2008]; paxilin tyrosine phosphate + H2O -> paxilin tyrosine + phosphate (PTPRT specifically regulates paxillin phosphorylation at Tyr88 in colorectal cancer cells) [Zhao 2010]; PTEN phosphoprotein phosphatase catalysis of phosphoprotein dephosphorylation follows a two-step mechanism with Cys124 transiently phosphorylated to form the phosphoenzyme intermediate [Chia 2010]; [a protein]-tyrosine phosphate + H2O -> [a protein]-tyrosine + phosphate [Harris 2013, Meng 2013, He 2012, Wang 2014, Zhi 2014, Bellomo 2014, Yin 2014, Uddin 2014, Lountos 2018, Bishop 2016, Srinivasan 2016, Hjortness 2018, Hengge 2015, Zhang 2018, Peti 2015, Korntner 2018, Ge 2016, Li 2018, Hon 2017, Jiang 2015, Parker 2015, Chen 2015]; [insulin receptor kinase]-tyrosine phosphate + H2O -> [insulin receptor kinase]-tyrosine + phosphate [Li 2014]; [FYN kinase]-tyrosine phosphate + H2O -> [FYN kinase]-tyrosine + phosphate [Tabernero 2018]
Natural substrates and products in Homo sapiens: DADE(pY)LIPQQG + H2O -> DADEYLIPQQG + phosphate (a physiological phosphopeptide substrate of enzyme PTP1B) [Korntner 2018]; [epidermal growth factor receptor 2]-tyrosine phosphate + H2O -> [epidermal growth factor receptor 2]-tyrosine + phosphate (dephosphorylation of epidermal growth factor receptor 2 (HER2)-pY1196 site) [Li 2018]; [Eps15 peptide]-tyrosine phosphate + H2O -> [Eps15 peptide]-tyrosine + phosphate (substrate is a phosphopeptide fragment of substrate epidermal growth factor receptor. Eps15 is a scaffolding adaptor that regulates endocytosis and trafficking of the EGFR and is a substrate for enzyme PTPN3) [Parker 2015, Chen 2015]

References:
[Modesti 1998] Modesti, A.; Marzocchini, R.; Raugei, G.; Chiti, F.; Sereni, A.; Magherini, F.; Ramponi, G. Cloning, expression and characterization of new human low Mr phosphotyrosine protein phosphatase originating by alternative splicing (1998), FEBS Lett., 431, 111-115.
[Harder 1994] Harder, K.W.; Owen, P.; Wong, L.K.H.; Aebersold, R.; Clark-Lewis, I.; Jirik, F.R. Characterization and kinetic analysis of the intracellular domain of human protein tyrosine phosphatase beta (HPTPbeta) using synthetic phosphopeptides (1994), Biochem. J., 298, 395-401.
[Pedersen 2004] Pedersen, A.K.; Guo, X.L.; Moller, K.B.; Peters, G.H.; Andersen, H.S.; Kastrup, J.S.; Mortensen, S.B.; Iversen, L.F.; Zhang, Z.Y.; Moller, N.P.H. Residue 182 influences the second step of protein-tyrosine phosphatase-mediated catalysis (2004), Biochem. J., 378, 421-433.
[Xie 2002] Xie, L.; Zhang, Y.L.; Zhang, Z.Y. Design and characterization of an improved protein tyrosine phosphatase substrate-trapping mutant (2002), Biochemistry, 41, 4032-4039.
[Zhang 2001] Zhang, Z.Y. Protein tyrosine phosphatases: prospects for therapeutics (2001), Curr. Opin. Chem. Biol., 5, 416-423.
[Kolmodin 2001] Kolmodin, K.; Aqvist, J. The catalytic mechanism of protein tyrosine phosphatases revisited (2001), FEBS Lett., 498, 208-213.
[Peters 2000] Peters, G.H.; Iversen, L.F.; Branner, S.; Andersen, H.S.; Mortensen, S.B.; Olsen, O.H.; Moller, K.B.; Moller, N.P.H. Residue 259 is a key determinant of substrate specificity of protein-tyrosine phosphatases 1B and alpha (2000), J. Biol. Chem., 275, 18201-18209.
[Vetter 2000] Vetter, S.W.; Keng, Y.F.; Lawrence, D.S.; Zhang, Z.Y. Assessment of protein-tyrosine phosphatase 1B substrate specificity using "inverse alanine scanning" (2000), J. Biol. Chem., 275, 2265-2268.
[Yang 2003] Yang, J.; Liu, L.; He, D.; Song, X.; Liang, X.; Zhao, Z.J.; Zhou, G.W. Crystal structure of human protein-tyrosine phosphatase SHP-1 (2003), J. Biol. Chem., 278, 6516-6520.
[Lee 2006] Lee, H.; Xie, L.; Luo, Y.; Lee, S.Y.; Lawrence, D.S.; Wang, X.B.; Sotgia, F.; Lisanti, M.P.; Zhang, Z.Y. Identification of phosphocaveolin-1 as a novel protein tyrosine phosphatase 1B substrate (2006), Biochemistry, 45, 234-240.
[Puius 1997] Puius, Y.A.; Zhao, Y.; Sullivan, M.; Lawrence, D.S.; Almo, S.C.; Zhang, Z.Y. Identification of a second aryl phosphate-binding site in protein-tyrosine phosphatase 1B: a paradigm for inhibitor design (1997), Proc. Natl. Acad. Sci. USA, 94, 13420-13425.
[Lin 2004] Lin, S.Y.; Raval, S.; Zhang, Z.; Deverill, M.; Siminovitch, K.A.; Branch, D.R.; Haimovich, B. The protein-tyrosine phosphatase SHP-1 regulates the phosphorylation of alpha-actinin (2004), J. Biol. Chem., 279, 25755-25764.
[Liang 2005] Liang, F.; Lee, S.Y.; Liang, J.; Lawrence, D.S.; Zhang, Z.Y. The role of protein-tyrosine phosphatase 1B in integrin signaling (2005), J. Biol. Chem., 280, 24857-24863.
[Xu 2005] Xu, Y.; Tan, L.J.; Grachtchouk, V.; Voorhees, J.J.; Fisher, G.J. Receptor-type protein-tyrosine phosphatase-kappa regulates epidermal growth factor receptor function (2005), J. Biol. Chem., 280, 42694-42700.
[Wu 2006] Wu, J.; Katrekar, A.; Honigberg, L.A.; Smith, A.M.; Conn, M.T.; Tang, J.; Jeffery, D.; Mortara, K.; Sampang, J.; Williams, S.R.; Buggy, J.; Clark, J.M. Identification of substrates of human protein-tyrosine phosphatase PTPN22 (2006), J. Biol. Chem., 281, 11002-11010.
[Montalibet 2006] Montalibet, J.; Skorey, K.; McKay, D.; Scapin, G.; Asante-Appiah, E.; Kennedy, B.P. Residues distant from the active site influence protein-tyrosine phosphatase 1B inhibitor binding (2006), J. Biol. Chem., 281, 5258-5266.
[Asante-Appiah 2006] Asante-Appiah, E.; Patel, S.; Desponts, C.; Taylor, J.M.; Lau, C.; Dufresne, C.; Therien, M.; Friesen, R.; Becker, J.W.; Leblanc, Y.; Kennedy, B.P.; Scapin, G. Conformation-assisted inhibition of protein-tyrosine phosphatase-1B elicits inhibitor selectivity over T-cell protein-tyrosine phosphatase (2006), J. Biol. Chem., 281, 8010-8015.
[Na 2006b] Na, M.; Oh, W.K.; Kim, Y.H.; Cai, X.F.; Kim, S.; Kim, B.Y.; Ahn, J.S. Na, M.; Yang, S.; He, L.; Oh, H.; Kim, B.S.; Oh, W.K.; Kim, B.Y.; Ahn, J.S.: Inhibition of protein tyrosine phosphatase 1B by ursane-type triterpenes isolated from Symplocos paniculata (2006), Planta Med., 72, 261-263.
[Evdokimov 2006] Evdokimov, A.G.; Pokross, M.; Walter, R.; Mekel, M.; Cox, B.; Li, C.; Bechard, R.; Genbauffe, F.; Andrews, R.; Diven, C.; Howard, B.; Rastogi, V.; Gray, J.; Maier, M.; Peters, K.G. Engineering the catalytic domain of human protein tyrosine phosphatase beta for structure-based drug discovery (2006), Acta Crystallogr. Sect. D, 62, 1435-1445.
[Sohn 2007a] Sohn, J.; Buhrman, G.; Rudolph, J. Kinetic and structural studies of specific protein-protein interactions in substrate catalysis by Cdc25B phosphatase (2007), Biochemistry, 46, 807-818.
[Ferreira 2006] Ferreira, C.V.; Justo, G.Z.; Souza, A.C.; Queiroz, K.C.; Zambuzzi, W.F.; Aoyama, H.; Peppelenbosch, M.P. Natural compounds as a source of protein tyrosine phosphatase inhibitors: application to the rational design of small-molecule derivatives (2006), Biochimie, 88, 1859-1873.
[Lavecchia 2006] Lavecchia, A.; Cosconati, S.; Limongelli, V.; Novellino, E. Modeling of Cdc25B dual specificity protein phosphatase inhibitors: docking of ligands and enzymatic inhibition mechanism (2006), ChemMedChem, 1, 540-550.
[Varmeh-Ziaie 2007] Varmeh-Ziaie, S.; Manfredi, J.J. The dual specificity phosphatase Cdc25B, but not the closely related Cdc25C, is capable of inhibiting cellular proliferation in a manner dependent upon its catalytic activity (2007), J. Biol. Chem., 282, 24633-24641.
[Jeong 2006b] Jeong, D.G.; Yoon, T.S.; Kim, J.H.; Shim, M.Y.; Jung, S.K.; Son, J.H.; Ryu, S.E.; Kim, S.J. Crystal structure of the catalytic domain of human MAP kinase phosphatase 5: structural insight into constitutively active phosphatase (2006), J. Mol. Biol., 360, 946-955.
[Barr 2006] Barr, A.J.; Knapp, S. MAPK-specific tyrosine phosphatases: new targets for drug discovery? (2006), Trends Pharmacol. Sci., 27, 525-530.
[Korporaal 2009] Korporaal, S.J.; Koekman, C.A.; Verhoef, S.; van der Wal, D.E.; Bezemer, M.; Van Eck, M.; Akkerman, J.W. Downregulation of platelet responsiveness upon contact with LDL by the protein-tyrosine phosphatases SHP-1 and SHP-2 (2009), Arterioscler. Thromb. Vasc. Biol., 29, 372-379.
[Critton 2008] Critton, D.A.; Tortajada, A.; Stetson, G.; Peti, W.; Page, R. Structural basis of substrate recognition by hematopoietic tyrosine phosphatase (2008), Biochemistry, 47, 13336-13345.
[Zhang 2008b] Zhang, Y.N.; Zhang, W.; Hong, D.; Shi, L.; Shen, Q.; Li, J.Y.; Li, J.; Hu, L.H. Oleanolic acid and its derivatives: new inhibitor of protein tyrosine phosphatase 1B with cellular activities (2008), Bioorg. Med. Chem., 16, 8697-8705.
[Hendriks 2008] Hendriks, W.J.; Elson, A.; Harroch, S.; Stoker, A.W. Protein tyrosine phosphatases: functional inferences from mouse models and human diseases (2008), FEBS J., 275, 816-830.
[Tabernero 2008] Tabernero, L.; Aricescu, A.R.; Jones, E.Y.; Szedlacsek, S.E. Protein tyrosine phosphatases: structure-function relationships (2008), FEBS J., 275, 867-882.
[Carlucci 2008] Carlucci, A.; Gedressi, C.; Lignitto, L.; Nezi, L.; Villa-Moruzzi, E.; Avvedimento, E.V.; Gottesman, M.; Garbi, C.; Feliciello, A. Protein-tyrosine phosphatase PTPD1 regulates focal adhesion kinase autophosphorylation and cell migration (2008), J. Biol. Chem., 283, 10919-10929.
[Chabot 2009] Chabot, C.; Spring, K.; Gratton, J.P.; Elchebly, M.; Royal, I. New role for the protein tyrosine phosphatase DEP-1 in Akt activation and endothelial cell survival (2009), Mol. Cell. Biol., 29, 241-253.
[Boivin 2008] Boivin, B.; Zhang, S.; Arbiser, J.L.; Zhang, Z.Y.; Tonks, N.K. A modified cysteinyl-labeling assay reveals reversible oxidation of protein tyrosine phosphatases in angiomyolipoma cells (2008), Proc. Natl. Acad. Sci. USA, 105, 9959-9964.
[Zhang 2008c] Zhang, X.Y.; Bishop, A.C. Engineered inhibitor sensitivity in the WPD loop of a protein tyrosine phosphatase (2008), Biochemistry, 47, 4491-4500.
[Seo 2009b] Seo, C.; Sohn, J.H.; Oh, H.; Kim, B.Y.; Ahn, J.S. Isolation of the protein tyrosine phosphatase 1B inhibitory metabolite from the marine-derived fungus Cosmospora sp. SF-5060 (2009), Bioorg. Med. Chem. Lett., 19, 6095-6097.
[Forghieri 2009] Forghieri, M.; Laggner, C.; Paoli, P.; Langer, T.; Manao, G.; Camici, G.; Bondioli, L.; Prati, F.; Costantino, L. Synthesis, activity and molecular modeling of a new series of chromones as low molecular weight protein tyrosine phosphatase inhibitors (2009), Bioorg. Med. Chem., 17, 2658-2672.
[Ahn 2008] Ahn, K.S.; Sethi, G.; Sung, B.; Goel, A.; Ralhan, R.; Aggarwal, B.B. Guggulsterone, a farnesoid X receptor antagonist, inhibits constitutive and inducible STAT3 activation through induction of a protein tyrosine phosphatase SHP-1 (2008), Cancer Res., 68, 4406-4415.
[Jung 2010] Jung, S.K.; Jeong, D.G.; Chung, S.J.; Kim, J.H.; Park, B.C.; Tonks, N.K.; Ryu, S.E.; Kim, S.J. Crystal structure of ED-Eya2: insight into dual roles as a protein tyrosine phosphatase and a transcription factor (2010), FASEB J., 24, 560-569.
[Brandao 2010] Brandao, T.A.; Hengge, A.C.; Johnson, S.J. Insights into the reaction of protein tyrosine phosphatase 1B. Crystal structures for transition-state analogs of both catalytic steps (2010), J. Biol. Chem., 285, 15874-15883.
[Price 2009] Price, K.A.; Caragounis, A.; Paterson, B.M.; Filiz, G.; Volitakis, I.; Masters, C.L.; Barnham, K.J.; Donnelly, P.S.; Crouch, P.J.; White, A.R. Sustained activation of glial cell epidermal growth factor receptor by bis(thiosemicarbazonato) metal complexes is associated with inhibition of protein tyrosine phosphatase activity (2009), J. Med. Chem., 52, 6606-6620.
[Xi 2008] Xi, G.; Shen, X.; Clemmons, D.R. p66shc negatively regulates insulin-like growth factor I signal transduction via inhibition of p52shc binding to Src homology 2 domain-containing protein tyrosine phosphatase substrate-1 leading to impaired growth factor receptor-bound protein-2 membrane (2008), Mol. Endocrinol., 22, 2162-2175.
[Zhao 2010] Zhao, Y.; Zhang, X.; Guda, K.; Lawrence, E.; Sun, Q.; Watanabe, T.; Iwakura, Y.; Asano, M.; Wei, L.; Yang, Z.; Zheng, W.; Dawson, D.; Willis, J.; Markowitz, S.D.; Satake, M.; Wang, Z. Identification and functional characterization of paxillin as a target of protein tyrosine phosphatase receptor T (2010), Proc. Natl. Acad. Sci. USA, 107, 2592-2597.
[Chia 2010] Chia, J.Y.; Gajewski, J.E.; Xiao, Y.; Zhu, H.J.; Cheng, H.C. Unique biochemical properties of the protein tyrosine phosphatase activity of PTEN-demonstration of different active site structural requirements for phosphopeptide and phospholipid phosphatase activities of PTEN (2010), Biochim. Biophys. Acta, 1804, 1785-1795.
[Yu 2011] Yu, X.; Chen, M.; Zhang, S.; Yu, Z.H.; Sun, J.P.; Wang, L.; Liu, S.; Imasaki, T.; Takagi, Y.; Zhang, Z.Y. Substrate specificity of lymphoid-specific tyrosine phosphatase (Lyp) and identification of Src kinase-associated protein of 55 kDa homolog (SKAP-HOM) as a Lyp substrate (2011), J. Biol. Chem., 286, 30526-30534.
[Harris 2013] Harris, L.K.; Frumm, S.M.; Bishop, A.C. A general assay for monitoring the activities of protein tyrosine phosphatases in living eukaryotic cells (2013), Anal. Biochem., 435, 99-105.
[Mitra 2013] Mitra, A.; Sasikumar, K.; Parthasaradhi, B.V.; Radha, V. The tyrosine phosphatase TC48 interacts with and inactivates the oncogenic fusion protein BCR-Abl but not cellular Abl (2013), Biochim. Biophys. Acta, 1832, 275-284.
[Meng 2013] Meng, F.G.; Zhang, Z.Y. Redox regulation of protein tyrosine phosphatase activity by hydroxyl radical (2013), Biochim. Biophys. Acta, 1834, 464-469.
[He 2012] He, H.B.; Gao, L.X.; Deng, Q.F.; Ma, W.P.; Tang, C.L.; Qiu, W.W.; Tang, J.; Li, J.Y.; Li, J.; Yang, F. Synthesis and biological evaluation of 4,4-dimethyl lithocholic acid derivatives as novel inhibitors of protein tyrosine phosphatase 1B (2012), Bioorg. Med. Chem. Lett., 22, 7237-7242.
[Wang 2014] Wang, Z.; Liu, Z.; Lee, W.; Kim, S.N.; Yoon, G.; Cheon, S.H. Design, synthesis and docking study of 5-(substituted benzylidene)thiazolidine-2,4-dione derivatives as inhibitors of protein tyrosine phosphatase 1B (2014), Bioorg. Med. Chem. Lett., 24, 3337-3340.
[Zhi 2014] Zhi, Y.; Gao, L.X.; Jin, Y.; Tang, C.L.; Li, J.Y.; Li, J.; Long, Y.Q. 4-Quinolone-3-carboxylic acids as cell-permeable inhibitors of protein tyrosine phosphatase 1B (2014), Bioorg. Med. Chem., 22, 3670-3683.
[Bellomo 2014] Bellomo, E.; Massarotti, A.; Hogstrand, C.; Maret, W. Zinc ions modulate protein tyrosine phosphatase 1B activity (2014), Metallomics, 6, 1229-1239.
[Yin 2014] Yin, J.P.; Tang, C.L.; Gao, L.X.; Ma, W.P.; Li, J.Y.; Li, Y.; Li, J.; Nan, F.J. Design and synthesis of paracaseolide A analogues as selective protein tyrosine phosphatase 1B inhibitors (2014), Org. Biomol. Chem., 12, 3441-3445.
[Uddin 2014] Uddin, M.N.; Sharma, G.; Yang, J.L.; Choi, H.S.; Lim, S.I.; Kang, K.W.; Oh, W.K. Oleanane triterpenes as protein tyrosine phosphatase 1B (PTP1B) inhibitors from Camellia japonica (2014), Phytochemistry, 103, 99-106.
[Li 2014] Li, S.; Zhang, J.; Lu, S.; Huang, W.; Geng, L.; Shen, Q.; Zhang, J. The mechanism of allosteric inhibition of protein tyrosine phosphatase 1B (2014), PLoS ONE, 9, e97668.
[Lountos 2018] Lountos, G.; Kurussi, S.; Zhao, B.; Dyas, B.; Burke, T.J.; Ulrich, R.; Waugh, D. High-resolution crystal structures of the D1 and D2 domains of protein tyrosine phosphatase epsilon for structure-based drug design (2018), Acta Crystallogr. Sect. D, 74, 1015-1026 .
[Bishop 2016] Bishop, A.C. A missense methionine mutation augments catalytic activity but reduces thermal stability in two protein tyrosine phosphatases (2016), Biochem. Biophys. Res. Commun., 481, 153-158 .
[Srinivasan 2016] Srinivasan, B.; Marks, H.; Mitra, S.; Smalley, D.M.; Skolnick, J. Catalytic and substrate promiscuity distinct multiple chemistries catalysed by the phosphatase domain of receptor protein tyrosine phosphatase (2016), Biochem. J., 473, 2165-2177 .
[Tabernero 2018] Tabernero, L.; Woodman, P. Dissecting the role of His domain protein tyrosine phosphatase/PTPN23 and ESCRTs in sorting activated epidermal growth factor receptor to the multivesicular body (2018), Biochem. Soc. Trans., 46, 1037-1046 .
[Hjortness 2018] Hjortness, M.; Riccardi, L.; Hongdusit, A.; Ruppe, A.; Zhao, M.; Kim, E.; Zwart, P.; Sankaran, B.; Arthanari, H.; Sousa, M.; De Vivo, M.; Fox, J. Abietane-type diterpenoids inhibit protein tyrosine phosphatases by stabilizing an inactive enzyme conformation (2018), Biochemistry, 57, 5886-5896 .
[Hengge 2015] Hengge, A.C. Kinetic isotope effects in the characterization of catalysis by protein tyrosine phosphatases (2015), Biochim. Biophys. Acta, 1854, 1768-1775 .
[Zhang 2018] Zhang, L.; Ge, Y.; Song, H.M.; Wang, Q.M.; Zhou, C.H. Design, synthesis of novel azolyl flavonoids and their protein tyrosine Phosphatase-1B inhibitory activities (2018), Bioorg. Chem., 80, 195-203 .
[Peti 2015] Peti, W.; Page, R. Strategies to make protein serine/threonine (PP1, calcineurin) and tyrosine phosphatases (PTP1B) druggable Achieving specificity by targeting substrate and regulatory protein interaction sites (2015), Bioorg. Med. Chem., 23, 2781-2785 .
[Korntner 2018] Korntner, S.; Pomorski, A.; Krezel, A.; Bishop, A.C. Optimized allosteric inhibition of engineered protein tyrosine phosphatases with an expanded palette of biarsenical small molecules (2018), Bioorg. Med. Chem., 26, 2610-2620 .
[Ge 2016] Ge, L.; Li, K.S.; Li, M.M.; Xiao, P.; Hou, X.B.; Chen, X.; Liu, H.D.; Lin, A.; Yu, X.; Ren, G.J.; Fang, H.; Sun, J.P. Identification of a benzo imidazole thiazole derivative as the specific irreversible inhibitor of protein tyrosine phosphatase (2016), Bioorg. Med. Chem. Lett., 26, 4795-4798 .
[Guerra 2016] Guerra, L.L.; Faccinetti, N.I.; Trabucchi, A.; Rovitto, B.D.; Sabljic, A.V.; Poskus, E.; Iacono, R.F.; Valdez, S.N. Novel prokaryotic expression of thioredoxin-fused insulinoma associated protein tyrosine phosphatase 2 (IA-2), its characterization and immunodiagnostic application (2016), BMC Biotechnol., 16, 84 .
[Li 2018] Li, H.; Yang, D.; Ning, S.; Xu, Y.; Yang, F.; Yin, R.; Feng, T.; Han, S.; Guo, L.; Zhang, P.; Qu, W.; Guo, R.; Song, C.; Xiao, P.; Zhou, C.; Xu, Z.; Sun, J.P.; Yu, X. Switching of the substrate specificity of protein tyrosine phosphatase N12 by cyclin-dependent kinase 2 phosphorylation orchestrating 2 oncogenic pathways (2018), FASEB J., 32, 73-82 .
[Hon 2017] Hon, J.; Hwang, M.S.; Charnetzki, M.A.; Rashed, I.J.; Brady, P.B.; Quillin, S.; Makinen, M.W. Kinetic characterization of the inhibition of protein tyrosine phosphatase-1B by vanadyl (VO2+) chelates (2017), J. Biol. Inorg. Chem., 22, 1267-1279 .
[Jiang 2015] Jiang, H.; Sui, Y.; Cui, Y.; Lin, P.; Li, W.; Xing, S.; Wang, D.; Hu, M.; Fu, X. Expression, purification, and characterization of human osteoclastic protein-tyrosine phosphatase catalytic domain in Escherichia coli (2015), Protein Expr. Purif., 107, 7-12 .
[Parker 2015] Parker, E.J. The molecular basis for the substrate specificity of protein tyrosine phosphatase PTPN3 (2015), Structure, 23, 608-609 .
[Chen 2015] Chen, K.E.; Li, M.Y.; Chou, C.C.; Ho, M.R.; Chen, G.C.; Meng, T.C.; Wang, A.H. Substrate specificity and plasticity of FERM-containing protein tyrosine phosphatases (2015), Structure, 23, 653-664 .